MNXR186659: reaction in the MetaNetX namespace

Reaction: Reduced flavin (MNXM728242) + O2 (MNXM735438) + dolabradiene (MNXM746535) = Flavin (MNXM729101) + 15,16-epoxydolabrene (MNXM746534) + H2O (WATER)
Not balanced or not checked.

The same reaction in each source database:
- ModelSEED rxn46050: O2 + Reduced flavin + (4aS,4bR,7S,8aR,10aS)-7-ethenyl-4b,7,10a-trimethyl-1-methylidene-decahydrophenanthrene = H2O + H+ + Flavin + 15,16-epoxydolabrene
